Caption: A diverse array of cellular processes is disturbed by the presence of mHTT. Here we depict a neuron and demonstrate the major sites of molecular disruption caused by the presence of mHTT. Roman numerals indicate which zoomed-in views (surrounding boxes) correspond to particular areas/processes in the cell. We provide a simplified over-view of the pathogenic pathways in HD discussed in our review, specifically, (i) transcriptional dysregulation of basal and inducible gene expression, (ii) impaired protein degradation, (iii) altered protein folding, (iv) disrupted synaptic signalling, and (v) perturbed energy metabolism through altered mitochondrial maintenance and localization. Pathway dysfunction can arise from direct or indirect interference of key components by soluble, oligomeric and/or aggregated mHTT. While we represent each pathway as an insular process, in reality, disruptions in one pathway likely influence HD pathogenesis (at least in part) by exacerbating dysfunction of other key events.
Paper: Huntington’s disease: underlying molecular mechanisms and emerging concepts. John Labbadia, et al. Trends Biochem Sci. ;38(8):378-385. PMC3955166, F1
Pathway figure: Huntington’s disease: underlying molecular mechanisms and emerging concepts
